IFIT3: pathway-derived functional interactions
Reactome functional interaction network. Organism: Homo sapiens.

- IFIT3 is acted on by [expression control] NFKB1, STAT1, STAT2.